Ortholog: sulfite reductase (coenzyme F420)
KEGG ortholog K21816
Symbol: fsr
EC: 1.8.98.3

## Functional classification
* KEGG Orthology (KO) > Not Included in Pathway or Brite > Unclassified: metabolism > Enzymes with EC numbers
* Enzymes > 1. Oxidoreductases > 1.8  Acting on a sulfur group of donors > 1.8.98  With other, known, physiological acceptors > 1.8.98.3  sulfite reductase (coenzyme F420)

## Cross-references
* COG: COG1035 COG2221
* GO: 0052806

## References
* Johnson EF and Mukhopadhyay B. A new type of sulfite reductase, a novel coenzyme F420-dependent enzyme, from the methanarchaeon Methanocaldococcus jannaschii. J Biol Chem 280:38776-86 (2005) doi:10.1074/jbc.M503492200
